MNXR167167: reaction in the MetaNetX namespace

Reaction: calciol = hnu + 7-dehydrocholesterol
Not balanced or not checked.
Compounds:
- calciol (MNXM1364326; chebi:28940), C27H44O, charge 0, SMILES C=C1CC[C@H](O)C/C1=C/C=C1\CCC[C@]2(C)[C@@H]([C@H](C)CCCC(C)C)CC[C@@H]12
- hnu (MNXM517; chebi:30212)
- 7-dehydrocholesterol (MNXM730454; chebi:17759), C27H44O, charge 0, SMILES CC(C)CCC[C@@H](C)[C@H]1CC[C@H]2C3=CC=C4C[C@@H](O)CC[C@]4(C)[C@H]3CC[C@]12C

The same reaction in each source database:
- Rhea 36411: 7-dehydrocholesterol + hnu = calciol
